Reaction: 10-Carboxychrysanthemol + NAD+ <=> 10-Carboxychrysanthemal + NADH + H+
KEGG reaction R13660

Equation:
10-Carboxychrysanthemol + NAD+ <=> 10-Carboxychrysanthemal + NADH + H+
